L-threonine biosynthesis

Organism: Saccharomyces cerevisiae S288C
Source: YeastPathways SGD 22.5

Reaction steps:
1. L-homoserine + ATP => H+ + O-phospho-L-homoserine + ADP (EC 2.7.1.39; HOMOSERKIN-RXN)
   enzyme: homoserine kinase, encoded by THR1 (YHR025W)
2. O-phospho-L-homoserine + H2O => phosphate + L-threonine (EC 4.2.3.1; THRESYN-RXN)
   enzyme: threonine synthase, encoded by THR4 (YCR053W)

Genes (2): THR1, THR4

Identifier: HOMOSER-THRESYN-PWY
Pathway class: L-threonine Biosynthesis
Part of: superpathway of L-threonine biosynthesis
Linked pathways: L-threonine -> L-isoleucine biosynthesis I (from threonine); L-homoserine -> L-homoserine biosynthesis
